Reaction: 4alpha-methylzymosterol + NAD(P)H + O2 = NAD(P) + 4alpha-hydroxymethylzymosterol + H2O
Not balanced or not checked.
Compounds:
- 4alpha-methylzymosterol (MNXM1104216; chebi:1949), C28H46O, charge 0, SMILES CC(C)=CCC[C@@H](C)[C@H]1CC[C@H]2C3=C(CC[C@]12C)[C@@]1(C)CC[C@H](O)[C@@H](C)[C@@H]1CC3
- NAD(P)H (MNXM162231; metacycM:NADH-P-OR-NOP), C21H26N7O14P2*, charge -2, SMILES [*]O[C@@H]1[C@H](O)[C@@H](COP(=O)([O-])OP(=O)([O-])OC[C@H]2O[C@@H](N3C=CCC(C(N)=O)=C3)[C@H](O)[C@@H]2O)O[C@H]1N1C=NC2=C1N=CN=C2N
- O2 (MNXM735438; chebi:15379), O2, charge 0, SMILES O=O
- NAD(P) (MNXM137; metacycM:NAD-P-OR-NOP), C21H25N7O14P2*, charge -1, SMILES [*]O[C@@H]1[C@H](O)[C@@H](COP(=O)([O-])OP(=O)([O-])OC[C@H]2O[C@@H]([N+]3=CC=CC(C(N)=O)=C3)[C@H](O)[C@@H]2O)O[C@H]1N1C=NC2=C(N)N=CN=C21
- 4alpha-hydroxymethylzymosterol (MNXM741158; chebi:146130), C28H46O2, charge 0, SMILES CC(C)=CCC[C@@H](C)[C@H]1CC[C@H]2C3=C(CC[C@]12C)[C@@]1(C)CC[C@H](O)[C@@H](CO)[C@@H]1CC3
- H2O (WATER; mnx:WATER), H2O, charge 0, SMILES [H]O[H]

The same reaction in each source database:
- ModelSEED: O2 + H+ + 4-methylzymosterol + NADH-P-OR-NOP = H2O + 4alpha-hydroxymethyl-5alpha-cholesta-8,24-dien-3beta-ol + NAD-P-OR-NOP

Names: RXN66-315.c; RXN66-315.e; RXN66-315.r
EC numbers: 1.14.13.72 (Transferred entry: 1.14.18.9)
Source identifiers: ModelSEED rxn26932, ModelSEED rxn26935, ModelSEED rxn26938
MetaNetX MNXR177927
